Wnt signaling pathway
The Role of Wnt Signaling in the Development of Alzheimer's Disease: A Potential Therapeutic Target?. Wenbin Wan, et al. Biomed Res Int. 2014;2014:301575. PMC4026919, Figure 1

The Wnt signaling pathway. Wnt binds to the classical receptor Frizzled (Fz) and activates the down-stream signaling pathways. (a) Wnt binds to Fz and its coreceptor and eventually with casein kinase-1 (CK-1) participation, activating the scaffold protein Dishevelled (Dvl). Subsequently this induces the disassembly of the “destruction complex” and leads to the accumulation and the stabilization of β-catenin in the cytosol and its translocation into the nucleus, which promotes target gene expression, such as PPAR-δ, cyclin D-1, GLUT-1, Claudin-3, and Claudin-5. (b) In the planar cell polarity (PCP) pathway, Wnt ligand binds to Fz, which in turn stimulates Dvl with its coreceptor, followed by activation of Rho/Rac small GTPase and c-Jun-N-terminal kinase (JNK), which leads to changes in actin and microtubule reorganization. In the Ca2+pathway, the intracellular level of Ca2+is increased by Wnt-receptor interaction via phospholipase-C (PLC), which in turn causes Ca2+ release followed by Ca2+/Calmodulin-dependent protein kinase II (CamK II) and protein kinase C (PKC) activation, which in turn activate the nuclear translocation of transcription factor nuclear factor of activated T cells (NFACT) and cAMP response element-binding protein-1 (CREB) and consequently activate gene transcription.

Text mining of the figure suggests these Homo sapiens genes: APC, CTNNB1, GSK3B, MITF, FGF9, RHO, RYK
